Curated chemical-gene interactions, Comparative Toxicogenomics Database
Organism: Homo sapiens

Interactions in context:
- [Pam(3)CSK(4) peptide co-treated with Antigens, Bacterial co-treated with Poly I-C co-treated with Lipopolysaccharides co-treated with FSL-1 lipoprotein, synthetic co-treated with Imiquimod co-treated with Polyribonucleotides co-treated with the compound] results in increased expression of CXCL10 protein (PMID 28655636)
- Particulate Matter inhibits the reaction [[Pam(3)CSK(4) peptide co-treated with Antigens, Bacterial co-treated with Poly I-C co-treated with Lipopolysaccharides co-treated with FSL-1 lipoprotein, synthetic co-treated with Imiquimod co-treated with Polyribonucleotides co-treated with the compound] results in increased expression of CXCL10 protein] (PMID 28655636)
- Vehicle Emissions inhibits the reaction [[Pam(3)CSK(4) peptide co-treated with Antigens, Bacterial co-treated with Poly I-C co-treated with Lipopolysaccharides co-treated with FSL-1 lipoprotein, synthetic co-treated with Imiquimod co-treated with Polyribonucleotides co-treated with the compound] results in increased expression of CXCL10 protein] (PMID 28655636)

Compound: ProMune (MeSH C483020)
